# TCL1(trimer)-AKT2 complex

Organism: Homo sapiens
Source: CORUM
Cell line: HEK 293T cells
Purification: two hybrid; coimmunoprecipitation
Reference: PMID 10983986

TCL1 forms trimers which associate with AKT1 and binds to AKT PH domain.TCL1 increases Akt kinase activity and as a consequence enhances substrate phosphorylation.It stabilizes the mitochondrial transmembrane potential and enhances cell proliferation and survival.

Subunits (2):
- AKT2 (AKT serine/threonine kinase 2): RAC-beta serine/threonine-protein kinase
- TCL1A (TCL1 family AKT coactivator A): T-cell leukemia/lymphoma protein 1A; 3 copies

Functions: kinase activator activity
